HIF1Alpha-PFKFB3 Pathway in Diabetic Retinopathy
The Role of HIF1α-PFKFB3 Pathway in Diabetic Retinopathy. Jie Min, et al. J Clin Endocrinol Metab. 2021 Sep;106(9):2505-2519. PMC8372643, F1

Cytopathological stages of diabetic retinopathy (DR). Left, Health. The inner blood-retinal barrier (BRB) consists of tightly connected endothelial cells (ECs) to pericytes, astrocytes, and Müller cells. Neurovascular coupling of glial cells, ECs, and neurons regulates blood flow and maintains hemodynamic stability to match the metabolic demands of the neurons. Middle, Nonproliferative DR is featured by thickening of vascular basement membrane, ECs damage with disruption of tight and adherent junctions, pericyte loss, occlusion of capillaries, and the subsequent capillary nonperfusion/ischemia. Neurodegeneration marked by neuronal apoptosis and reactive gliosis precedes microvascular impairments, and results in BRB breakdown, vasoregression, and defective neurovascular coupling. Right, Proliferative DR manifests with pathological neovascularization triggered by progressive retinal ischemia. Diabetic macular edema and proliferative DR are the major causes of blindness in DR. Abbreviations: GCL, ganglion cell layer; ILM, inner limiting membrane; INL, inner nuclear layer; IPL, inner plexiform layer; NFL, nerve fiber layer; OLM, outer limiting membrane; ONL, outer nuclear layer; OPL, outer plexiform layer; RPE, retinal pigment epithelium.
